Glycine
Danio rerio, Comparative Toxicogenomics Database, MeSH D005998

Effects on cell and tissue processes:
- [bisphenol A affects amino acid metabolic process] which affects the abundance of Glycine, in Tissues (PMID 36152365)
- [prothioconazole affects regulation of cellular amino acid metabolic process] which results in decreased abundance of Glycine, in Embryo, Nonmammalian (PMID 31574395)
